Characterised fungal biosynthetic genes: panepoxydone (FunBGCs)

Organism: Panus rudis CGMCC 5.34

Genes, in cluster order
- panE (WJQ78191.1; 316 aa, +): UbiA-like prenyltransferase PanE

References: PMID 37852936